PSMB5: innate immunity interactions
Curated in InnateDB. Organism: Homo sapiens.

TAP1 physically associates with PSMB5 (physical association). two hybrid, PMID 15488952